# 2,3-bisphosphoglycerate-independent phosphoglycerate mutase (gene GPMI, UniProt Q5GSN3, HMDBP13173); also called BPG-independent PGAM, Phosphoglyceromutase, iPGM

Organism: Wolbachia endosymbiont strain TRS of Brugia malayi
EC: 5.4.2.12
Specific function: Catalyzes the interconversion of 2-phosphoglycerate and 3-phosphoglycerate.
Domains: Metalloenzyme (PF01676), iPGM_N (PF06415)

## Pathways
Biosynthesis of amino acids (map01230); Biosynthesis of secondary metabolites (map01110); Carbon metabolism (map01200); Glycine, serine and threonine metabolism (map00260); glycolysis; Glycolysis / Gluconeogenesis (map00010); Methane metabolism (map00680); Microbial metabolism in diverse environments (map01120)

## Gene Ontology
Biological process: glycolysis; glucose catabolic process
Cellular component: cytoplasm
Molecular function: 2,3-bisphosphoglycerate-independent phosphoglycerate mutase activity; manganese ion binding

## References
PMID 15780005